Curated chemical-gene interactions, Comparative Toxicogenomics Database
Organism: Homo sapiens

The compound binds to protein:
- DRD2 (PMID 8804920)

Compound: NCQ 298 (MeSH C064246)
